pathway: Clustering-based subsystems

ModelSEED model template for archaea, version 6. Each reaction is followed by the functional roles that bring it into a model.

H2O + Methanamine => NH3 + Formaldehyde + 2 H+ (rxn00431; conditional)
  requires: Methylamine dehydrogenase heavy chain precursor (EC 1.4.99.3) OR Methylamine dehydrogenase light chain precursor (EC 1.4.99.3)
Pyrroloquinoline-quinone + Methanol => Formaldehyde + PQQH2 (rxn00847; conditional)
  requires: Methanol dehydrogenase large subunit protein (EC 1.1.99.8)
Acetyl-CoA + Maltose => CoA + Acetyl-maltose (rxn01133; conditional)
  requires: Maltose O-acetyltransferase (EC 2.3.1.79)
H+ + Tartrate => CO2 + Glycerate (rxn01285; conditional)
  requires: 4-oxalocrotonate decarboxylase (EC 4.1.1.77)
Isopentenyldiphosphate + Farnesyldiphosphate => PPi + H+ + trans,trans,cis-Geranylgeranyl diphosphate (rxn03843; conditional)
  requires: Undecaprenyl diphosphate synthase (EC 2.5.1.31)
4-methyl-3-hydroxy-hexanoyl-ACP <=> H2O + 4-methyl-trans-hex-2-enoyl-ACP (rxn05361; conditional)
  requires: (3R)-hydroxymyristoyl-[acyl carrier protein] dehydratase (EC 4.2.1.-) OR 3-hydroxyacyl-[acyl-carrier-protein] dehydratase, FabA form (EC 4.2.1.59) OR 3-hydroxyacyl-[acyl-carrier-protein] dehydratase, FabZ form (EC 4.2.1.59)
6-methyl-3-hydroxy-octanoyl-ACP <=> H2O + 6-methyl-trans-oct-2-enoyl-ACP (rxn05365; conditional)
  requires: (3R)-hydroxymyristoyl-[acyl carrier protein] dehydratase (EC 4.2.1.-) OR 3-hydroxyacyl-[acyl-carrier-protein] dehydratase, FabA form (EC 4.2.1.59)
8-methyl-3-hydroxy-decanoyl-ACP <=> H2O + 8-methyl-trans-dec-2-enoyl-ACP (rxn05369; conditional)
  requires: (3R)-hydroxymyristoyl-[acyl carrier protein] dehydratase (EC 4.2.1.-) OR 3-hydroxyacyl-[acyl-carrier-protein] dehydratase, FabA form (EC 4.2.1.59)
10-methyl-3-hydroxy-dodecanoyl-ACP <=> H2O + 10-methyl-trans-dodec-2-enoyl-ACP (rxn05373; conditional)
  requires: (3R)-hydroxymyristoyl-[acyl carrier protein] dehydratase (EC 4.2.1.-) OR 3-hydroxyacyl-[acyl-carrier-protein] dehydratase, FabA form (EC 4.2.1.59) OR 3-hydroxyacyl-[acyl-carrier-protein] dehydratase, FabZ form (EC 4.2.1.59)
12-methyl-3-hydroxy-tetra-decanoyl-ACP <=> H2O + 12-methyl-trans-tetra-dec-2-enoyl-ACP (rxn05377; conditional)
  requires: (3R)-hydroxymyristoyl-[acyl carrier protein] dehydratase (EC 4.2.1.-) OR 3-hydroxyacyl-[acyl-carrier-protein] dehydratase, FabA form (EC 4.2.1.59)
14-methyl-3-hydroxy-hexa-decanoyl-ACP <=> H2O + 14-methyl-trans-hexa-dec-2-enoyl-ACP (rxn05381; conditional)
  requires: (3R)-hydroxymyristoyl-[acyl carrier protein] dehydratase (EC 4.2.1.-) OR 3-hydroxyacyl-[acyl-carrier-protein] dehydratase, FabA form (EC 4.2.1.59) OR 3-hydroxyacyl-[acyl-carrier-protein] dehydratase, FabZ form (EC 4.2.1.59)
5-methyl-3-hydroxy-hexanoyl-ACP <=> H2O + 5-methyl-trans-hex-2-enoyl-ACP (rxn05386; conditional)
  requires: (3R)-hydroxymyristoyl-[acyl carrier protein] dehydratase (EC 4.2.1.-) OR 3-hydroxyacyl-[acyl-carrier-protein] dehydratase, FabA form (EC 4.2.1.59) OR 3-hydroxyacyl-[acyl-carrier-protein] dehydratase, FabZ form (EC 4.2.1.59)
7-methyl-3-hydroxy-octanoyl-ACP <=> H2O + 7-methyl-trans-oct-2-enoyl-ACP (rxn05390; conditional)
  requires: (3R)-hydroxymyristoyl-[acyl carrier protein] dehydratase (EC 4.2.1.-) OR 3-hydroxyacyl-[acyl-carrier-protein] dehydratase, FabA form (EC 4.2.1.59) OR 3-hydroxyacyl-[acyl-carrier-protein] dehydratase, FabZ form (EC 4.2.1.59)
9-methyl-3-hydroxy-decanoyl-ACP <=> H2O + 9-methyl-trans-dec-2-enoyl-ACP (rxn05394; conditional)
  requires: (3R)-hydroxymyristoyl-[acyl carrier protein] dehydratase (EC 4.2.1.-) OR 3-hydroxyacyl-[acyl-carrier-protein] dehydratase, FabA form (EC 4.2.1.59)
11-methyl-3-hydroxy-dodecanoyl-ACP <=> H2O + 11-methyl-trans-dodec-2-enoyl-ACP (rxn05398; conditional)
  requires: (3R)-hydroxymyristoyl-[acyl carrier protein] dehydratase (EC 4.2.1.-) OR 3-hydroxyacyl-[acyl-carrier-protein] dehydratase, FabA form (EC 4.2.1.59) OR 3-hydroxyacyl-[acyl-carrier-protein] dehydratase, FabZ form (EC 4.2.1.59)
13-methyl-3-hydroxy-tetra-decanoyl-ACP <=> H2O + 13-methyl-trans-tetra-dec-2-enoyl-ACP (rxn05402; conditional)
  requires: (3R)-hydroxymyristoyl-[acyl carrier protein] dehydratase (EC 4.2.1.-) OR 3-hydroxyacyl-[acyl-carrier-protein] dehydratase, FabA form (EC 4.2.1.59)
15-methyl-3-hydroxy-hexa-decanoyl-ACP <=> H2O + 15-methyl-trans-hexa-dec-2-enoyl-ACP (rxn05406; conditional)
  requires: (3R)-hydroxymyristoyl-[acyl carrier protein] dehydratase (EC 4.2.1.-) OR 3-hydroxyacyl-[acyl-carrier-protein] dehydratase, FabA form (EC 4.2.1.59) OR 3-hydroxyacyl-[acyl-carrier-protein] dehydratase, FabZ form (EC 4.2.1.59)
4-methyl-3-hydroxy-pentanoyl-ACP <=> H2O + 4-methyl-trans-pent-2-enoyl-ACP (rxn05411; conditional)
  requires: (3R)-hydroxymyristoyl-[acyl carrier protein] dehydratase (EC 4.2.1.-)
6-methyl-3-hydroxy-heptanoyl-ACP <=> H2O + 6-methyl-trans-hept-2-enoyl-ACP (rxn05415; conditional)
  requires: (3R)-hydroxymyristoyl-[acyl carrier protein] dehydratase (EC 4.2.1.-)
8-methyl-3-hydroxy-nonanoyl-ACP <=> H2O + 8-methyl-trans-non-2-enoyl-ACP (rxn05419; conditional)
  requires: (3R)-hydroxymyristoyl-[acyl carrier protein] dehydratase (EC 4.2.1.-)
10-methyl-3-hydroxy-undecanoyl-ACP <=> H2O + 10-methyl-trans-undec-2-enoyl-ACP (rxn05423; conditional)
  requires: (3R)-hydroxymyristoyl-[acyl carrier protein] dehydratase (EC 4.2.1.-)
12-methyl-3-hydroxy-tridecanoyl-ACP <=> H2O + 12-methyl-trans-tridec-2-enoyl-ACP (rxn05427; conditional)
  requires: (3R)-hydroxymyristoyl-[acyl carrier protein] dehydratase (EC 4.2.1.-)
14-methyl-3-hydroxy-pentadecanoyl-ACP <=> H2O + 14-methyl-trans-pentadec-2-enoyl-ACP (rxn05431; conditional)
  requires: (3R)-hydroxymyristoyl-[acyl carrier protein] dehydratase (EC 4.2.1.-)
3-Hydroxyoctodecanoyl-ACP <=> H2O + trans-Octodec-2-enoyl-ACP (rxn05462; conditional)
  requires: (3R)-hydroxymyristoyl-[acyl carrier protein] dehydratase (EC 4.2.1.-) OR (3-hydroxyacyl-[acyl-carrier-protein] dehydratase, FabZ form (EC 4.2.1.59) AND (3R)-hydroxymyristoyl-(acyl-carrier-protein) dehydratase)
Glycine [extracellular] + H+ [extracellular] <=> Glycine [cytosol] + H+ [cytosol] (rxn05582; conditional)
  requires: Choline-glycine betaine transporter OR D-serine/D-alanine/glycine transporter OR D-alanine glycine permease DagA OR Putative alanine/glycine transport protein
Succinate [extracellular] + H+ [extracellular] <=> Succinate [cytosol] + H+ [cytosol] (rxn05654; conditional)
  requires: TRAP-type C4-dicarboxylate transport system, periplasmic component OR Anaerobic C4-dicarboxylate transporter DcuB OR C4-dicarboxylate transport protein OR C4-dicarboxylate transporter DcuC (TC 2.A.61.1.1) OR Anaerobic C4-dicarboxylate transporter DcuA OR Succinate-acetate/proton symporter SatP OR Na+/H+-dicarboxylate symporter
H2O + FAD + H+ + D-Alanine <=> NH3 + Pyruvate + FADH2 (rxn08291; conditional)
  requires: D-amino acid dehydrogenase small subunit (EC 1.4.99.1)
H2O + Glycerophosphoglycerol => H+ + Glycerol-3-phosphate + Glycerol (rxn08669; conditional)
  requires: Glycerophosphoryl diester phosphodiesterase (EC 3.1.4.46) OR Glycerophosphoryl diester phosphodiesterase, periplasmic (EC 3.1.4.46)
Glycerol-3-phosphate + Dodecanoyl-ACP => ACP + 1-dodecanoyl-sn-glycerol 3-phosphate (rxn08546; conditional)
  requires: Phosphate:acyl-ACP acyltransferase PlsX OR (Acyl carrier protein AND Glycerol-3-phosphate acyltransferase (EC 2.3.1.15) AND Acyl-phosphate:glycerol-3-phosphate O-acyltransferase PlsY)
H+ [cytosol] + 2 Cytochrome c3+ [cytosol] + mql7 [cytosol] <=> 3 H+ [extracellular] + 2 Cytochrome c2+ [cytosol] + Menaquinone 7 [cytosol] (rxn10044; conditional)
  requires: Menaquinone-cytochrome c reductase, cytochrome B subunit AND Menaquinone-cytochrome C reductase iron-sulfur subunit AND Menaquinone-cytochrome C oxidoreductase, cytochrome C subunit
Undecaprenyl-diphospho-N-acetylmuramoyl--N-acetylglucosamine-L-ala-D-glu-meso-2-6-diaminopimeloyl-D-ala-D-ala + Peptidoglycan polymer (n-1 subunits) <=> Bactoprenyl diphosphate + Peptidoglycan polymer (n subunits) (rxn10199; conditional)
  requires: Multimodular transpeptidase-transglycosylase (EC 2.4.1.129) (EC 3.4.-.-)
2 Farnesyldiphosphate => 2 PPi + 2 H+ + Dehydrosqualene (rxn11684; conditional)
  requires: Dehydrosqualene synthase (EC 2.5.1.-)
O2 + 2-Octaprenyl-6-methoxyphenol => H2O + 2-Octaprenyl-6-methoxy-1,4-benzoquinone (rxn12224; conditional)
  requires: 2-octaprenyl-6-methoxyphenol hydroxylase (EC 1.14.13.-) OR Ubiquinone biosynthesis monooxgenase COQ6 (EC 1.14.13.-)
H2O [cytosol] + ATP [cytosol] + Putrescine [extracellular] => ADP [cytosol] + Phosphate [cytosol] + H+ [cytosol] + Putrescine [cytosol] (rxn05163; conditional)
  requires: Putrescine transport ATP-binding protein PotA (TC 3.A.1.11.1) AND Spermidine Putrescine ABC transporter permease component PotB (TC 3.A.1.11.1) AND Spermidine Putrescine ABC transporter permease component potC (TC_3.A.1.11.1) AND Putrescine transport ATP-binding protein potG (TC 3.A.1.11.2) AND Putrescine transport system permease protein potH (TC 3.A.1.11.2) AND Putrescine transport system permease protein potI (TC 3.A.1.11.2) AND ABC transporter, periplasmic spermidine putrescine-binding protein PotD (TC 3.A.1.11.1) AND Spermidine/putrescine import ABC transporter substrate-binding protein PotD (TC 3.A.1.11.1) AND Spermidine/putrescine import ABC transporter permease protein PotC (TC 3.A.1.11.1) AND Spermidine/putrescine import ABC transporter ATP-binding protein PotA (TC 3.A.1.11.1) AND Putrescine ABC transporter putrescine-binding protein PotF (TC 3.A.1.11.2) AND spermidine/putrescine ABC transporter permease protein AND Spermidine/putrescine import ABC transporter permease component PotB (TC 3.A.1.11.1) AND Spermidine/putrescine ABC transporter, ATP-binding protein AND Spermidine/putrescine import ABC transporter permease protein PotB (TC 3.A.1.11.1)
H2O [cytosol] + ATP [cytosol] + Spermidine [extracellular] => ADP [cytosol] + Phosphate [cytosol] + H+ [cytosol] + Spermidine [cytosol] (rxn05175; conditional)
  requires: Putrescine transport ATP-binding protein PotA (TC 3.A.1.11.1) AND Spermidine Putrescine ABC transporter permease component PotB (TC 3.A.1.11.1) AND Spermidine Putrescine ABC transporter permease component potC (TC_3.A.1.11.1) AND ABC transporter, periplasmic spermidine putrescine-binding protein PotD (TC 3.A.1.11.1) AND Spermidine/putrescine import ABC transporter permease component PotB (TC 3.A.1.11.1) AND Putrescine transport system permease protein potI (TC 3.A.1.11.2) AND Spermidine/putrescine import ABC transporter permease protein PotC (TC 3.A.1.11.1) AND spermidine/putrescine ABC transporter permease protein AND Spermidine/putrescine import ABC transporter ATP-binding protein PotA (TC 3.A.1.11.1) AND Spermidine/putrescine ABC transporter, ATP-binding protein AND Putrescine transport ATP-binding protein potG (TC 3.A.1.11.2) AND Spermidine/putrescine import ABC transporter substrate-binding protein PotD (TC 3.A.1.11.1) AND Putrescine transport system permease protein potH (TC 3.A.1.11.2) AND Spermidine/putrescine import ABC transporter permease protein PotB (TC 3.A.1.11.1)
H+ [extracellular] + HYXN [extracellular] <=> H+ [cytosol] + HYXN [cytosol] (rxn05201; conditional)
  requires: Guanine/hypoxanthine permease GhxQ OR Guanine/hypoxanthine permease GhxP OR Guanine/hypoxanthine permease PbuO OR Hypoxanthine/guanine permease PbuG OR Guanine-hypoxanthine permease
H2O [cytosol] + ATP [cytosol] + Cu2+ [cytosol] => ADP [cytosol] + Phosphate [cytosol] + Cu2+ [extracellular] + H+ [cytosol] (rxn05528; conditional)
  requires: Copper-translocating P-type ATPase (EC 3.6.3.4)
H2O [cytosol] + ATP [cytosol] + Cu2+ [extracellular] => ADP [cytosol] + Phosphate [cytosol] + Cu2+ [cytosol] + H+ [cytosol] (rxn10481; conditional)
  requires: Copper-translocating P-type ATPase (EC 3.6.3.4) AND Copper ABC transporter, permease component AND Copper ABC transporter, periplasmic substrate-binding component AND Copper ABC transporter, ATP-binding component
H2O [cytosol] + ATP [cytosol] + Fe+2 [extracellular] => ADP [cytosol] + Phosphate [cytosol] + H+ [cytosol] + Fe+2 [cytosol] (rxn05555; conditional)
  requires: Similar to ferrous iron transporter protein B AND Fe2+ ABC transporter, permease protein 2 AND Fe2+ ABC transporter, permease protein 1 AND Iron (II) and Manganese ABC transporter, ATP-binding component AND Fe2+ ABC transporter, substrate binding protein AND Fe2+ ABC transporter, ATP-binding subunit AND Iron (II) and Manganese ABC transporter, inner membrane component AND Ferrous iron transport protein B
H+ [extracellular] + Fumarate [extracellular] <=> H+ [cytosol] + Fumarate [cytosol] (rxn05561; conditional)
  requires: TRAP-type C4-dicarboxylate transport system, periplasmic component OR Anaerobic C4-dicarboxylate transporter DcuB OR C4-dicarboxylate transport protein OR C4-dicarboxylate transporter DcuC (TC 2.A.61.1.1) OR Anaerobic C4-dicarboxylate transporter DcuA OR Na+/H+-dicarboxylate symporter
H+ [extracellular] + BET [extracellular] <=> H+ [cytosol] + BET [cytosol] (rxn05579; conditional)
  requires: Choline-glycine betaine transporter OR Glycine betaine transporter OpuD OR L-Proline/Glycine betaine transporter ProP OR Betaine/carnitine/choline transporter (BCCT) family
H+ [extracellular] + K+ [cytosol] <=> H+ [cytosol] + K+ [extracellular] (rxn05596; conditional)
  requires: putative potassium ion/proton antiporter Kha1 OR Putative K+/H+ antiporter with a probable role in intracellular cation homeostasis
Glycerol-3-phosphate + Myristoyl-ACP => ACP + 1-tetradecanoyl-sn-glycerol 3-phosphate (rxn08547; conditional)
  requires: Glycerol-3-phosphate acyltransferase (EC 2.3.1.15) OR (Acyl-phosphate:glycerol-3-phosphate O-acyltransferase PlsY AND Phosphate:acyl-ACP acyltransferase PlsX)
Glycerol-3-phosphate + Myristoyl-CoA => CoA + 1-tetradecanoyl-sn-glycerol 3-phosphate (rxn10203; conditional)
  requires: Glycerol-3-phosphate acyltransferase (EC 2.3.1.15) OR (Acyl-phosphate:glycerol-3-phosphate O-acyltransferase PlsY AND Phosphate:acyl-ACP acyltransferase PlsX)
2 H+ + Glycerol-3-phosphate + Tetradecenoyl-ACP => ACP + 1-tetradec-7-enoyl-sn-glycerol 3-phosphate (rxn08548; conditional)
  requires: Glycerol-3-phosphate acyltransferase (EC 2.3.1.15) OR (Phosphate:acyl-ACP acyltransferase PlsX AND Acyl-phosphate:glycerol-3-phosphate O-acyltransferase PlsY AND Acyl carrier protein)
2 H+ + Glycerol-3-phosphate + Palmitoyl-ACP => ACP + 1-hexadecanoyl-sn-glycerol 3-phosphate (rxn08549; conditional)
  requires: Phosphate:acyl-ACP acyltransferase PlsX OR Acyl-phosphate:glycerol-3-phosphate O-acyltransferase PlsY OR Glycerol-3-phosphate acyltransferase (EC 2.3.1.15) OR Acyl carrier protein
2 H+ + Glycerol-3-phosphate + Hexadecenoyl-ACP => ACP + 1-hexadec-9-enoyl-sn-glycerol 3-phosphate (rxn08550; conditional)
  requires: Glycerol-3-phosphate acyltransferase (EC 2.3.1.15) OR (Acyl-phosphate:glycerol-3-phosphate O-acyltransferase PlsY AND Phosphate:acyl-ACP acyltransferase PlsX)
H+ + Glycerol-3-phosphate + Octadecanoyl-ACP => ACP + 1-octadecanoyl-sn-glycerol 3-phosphate (rxn08551; conditional)
  requires: Glycerol-3-phosphate acyltransferase (EC 2.3.1.15) OR (Acyl-phosphate:glycerol-3-phosphate O-acyltransferase PlsY AND Phosphate:acyl-ACP acyltransferase PlsX)
Glycerol-3-phosphate + strcoa => CoA + 1-octadecanoyl-sn-glycerol 3-phosphate (rxn10204; conditional)
  requires: Glycerol-3-phosphate acyltransferase (EC 2.3.1.15) OR (Acyl-phosphate:glycerol-3-phosphate O-acyltransferase PlsY AND Phosphate:acyl-ACP acyltransferase PlsX)
2 H+ + Glycerol-3-phosphate + Octadecenoyl-ACP => ACP + 1-octadec-11-enoyl-sn-glycerol 3-phosphate (rxn08552; conditional)
  requires: Glycerol-3-phosphate acyltransferase (EC 2.3.1.15) OR (Acyl-phosphate:glycerol-3-phosphate O-acyltransferase PlsY AND Phosphate:acyl-ACP acyltransferase PlsX)
0.5 O2 [cytosol] + 2.5 H+ [cytosol] + Ubiquinol-8 [cytosol] => H2O [cytosol] + 2.5 H+ [extracellular] + Ubiquinone-8 [cytosol] (rxn10113; conditional)
NADH [cytosol] + 4.5 H+ [cytosol] + Ubiquinone-8 [cytosol] <=> NAD [cytosol] + 3.5 H+ [extracellular] + Ubiquinol-8 [cytosol] (rxn10122; conditional)
  requires: NADH-quinone oxidoreductase subunit 15 (EC 1.6.99.5) AND NADH-quinone oxidoreductase chain F 2 (EC 1.6.99.5) AND NAD(P)H-quinone oxidoreductase chain I (EC 1.6.5.2) AND NADH-ubiquinone oxidoreductase chain M (EC 1.6.5.3) AND NAD(P)H-quinone oxidoreductase chain H (EC 1.6.5.2) AND NADH oxidase (EC 1.6.99.3) AND NAD(P)H-quinone oxidoreductase chain K (EC 1.6.5.2) AND NAD(P)H-quinone oxidoreductase chain 5 (EC 1.6.5.2) AND NADH-ubiquinone oxidoreductase chain H (EC 1.6.5.3) AND NAD(P)H-quinone oxidoreductase subunit 3 (EC 1.6.5.2) AND NADH-ubiquinone oxidoreductase chain K (EC 1.6.5.3) AND NADH ubiquinone oxidoreductase chain A (EC 1.6.5.3) AND NADH-ubiquinone oxidoreductase chain B (EC 1.6.5.3) AND NAD(P)H-quinone oxidoreductase chain J (EC 1.6.5.2) AND NADH-ubiquinone oxidoreductase chain G (EC 1.6.5.3) AND NADH-ubiquinone oxidoreductase chain F (EC 1.6.5.3) AND NADH-ubiquinone oxidoreductase chain I (EC 1.6.5.3) AND NADH-ubiquinone oxidoreductase chain D (EC 1.6.5.3) AND NADH-ubiquinone oxidoreductase chain C (EC 1.6.5.3) AND NADH-ubiquinone oxidoreductase chain E (EC 1.6.5.3) AND NADH-ubiquinone oxidoreductase chain J (EC 1.6.5.3) AND NADH-ubiquinone oxidoreductase chain N (EC 1.6.5.3) AND NADH-ubiquinone oxidoreductase chain L (EC 1.6.5.3)
H+ + Glycerol-3-phosphate + Palmitoyl-CoA => CoA + 1-hexadecanoyl-sn-glycerol 3-phosphate (rxn10202; conditional)
  requires: Glycerol-3-phosphate acyltransferase (EC 2.3.1.15) OR (Acyl-phosphate:glycerol-3-phosphate O-acyltransferase PlsY AND Phosphate:acyl-ACP acyltransferase PlsX)
Glycerol-3-phosphate + fa11coa => CoA + 1-isoheptadecanoyl-sn-glycerol 3-phosphate (rxn10205; conditional)
  requires: Glycerol-3-phosphate acyltransferase (EC 2.3.1.15) OR (Acyl-phosphate:glycerol-3-phosphate O-acyltransferase PlsY AND Phosphate:acyl-ACP acyltransferase PlsX)
Glycerol-3-phosphate + fa12coa => CoA + 1-anteisoheptadecanoyl-sn-glycerol 3-phosphate (rxn10206; conditional)
  requires: Glycerol-3-phosphate acyltransferase (EC 2.3.1.15) OR (Acyl-phosphate:glycerol-3-phosphate O-acyltransferase PlsY AND Phosphate:acyl-ACP acyltransferase PlsX)
Glycerol-3-phosphate + fa1coa => CoA + 1-isotetradecanoyl-sn-glycerol 3-phosphate (rxn10207; conditional)
  requires: Glycerol-3-phosphate acyltransferase (EC 2.3.1.15) OR (Acyl-phosphate:glycerol-3-phosphate O-acyltransferase PlsY AND Phosphate:acyl-ACP acyltransferase PlsX)
Glycerol-3-phosphate + fa3coa => CoA + 1-isopentadecanoyl-sn-glycerol 3-phosphate (rxn10208; conditional)
  requires: Glycerol-3-phosphate acyltransferase (EC 2.3.1.15) OR (Acyl-phosphate:glycerol-3-phosphate O-acyltransferase PlsY AND Phosphate:acyl-ACP acyltransferase PlsX)
Glycerol-3-phosphate + fa4coa => CoA + 1-anteisopentadecanoyl-sn-glycerol 3-phosphate (rxn10209; conditional)
  requires: Glycerol-3-phosphate acyltransferase (EC 2.3.1.15) OR (Acyl-phosphate:glycerol-3-phosphate O-acyltransferase PlsY AND Phosphate:acyl-ACP acyltransferase PlsX)
Glycerol-3-phosphate + fa6coa => CoA + 1-isohexadecanoyl-sn-glycerol 3-phosphate (rxn10210; conditional)
  requires: Glycerol-3-phosphate acyltransferase (EC 2.3.1.15) OR (Acyl-phosphate:glycerol-3-phosphate O-acyltransferase PlsY AND Phosphate:acyl-ACP acyltransferase PlsX)
Cytidine [extracellular] + Na+ [extracellular] <=> Cytidine [cytosol] + Na+ [cytosol] (rxn10857; conditional)
  requires: Probable pyrimidine nucleoside transport protein associated with pseudouridine catabolism
Thymidine [extracellular] + Na+ [extracellular] <=> Thymidine [cytosol] + Na+ [cytosol] (rxn10892; conditional)
  requires: Probable pyrimidine nucleoside transport protein associated with pseudouridine catabolism
Uridine [extracellular] + Na+ [extracellular] <=> Uridine [cytosol] + Na+ [cytosol] (rxn10895; conditional)
  requires: Probable pyrimidine nucleoside transport protein associated with pseudouridine catabolism